EC 3.2.1.51: alpha-L-fucosidase (BRENDA) (part 1 of 8)
Reaction: an alpha-L-fucoside + H2O = L-fucose + an alcohol
Class: Hydrolases > Glycosylases > Glycosidases, i.e. enzymes that hydrolyse O- and S-glycosyl compounds
Synonyms: alpha-L-fucosidase, alpha-fucosidase, Alpha-L-fucoside fucohydrolase, alpha-L-fucosidase I, AFU, serum alpha-L-fucosidase, serum AFU, FucA, alpha-fuc, Fuca2, Fuca1, Fuca3, alphafuc, alpha-L-fucosidase 2, alpha-L-fucoside fucohydrolase 2, fucosidase, alpha-L-1, tissue, TMalphafuc, alpha-L fucosidase, acid hydrolase, h-Fuc, alfA, alfB, alfC, alpha-L-fucosidase 1, TfFuc1, bfo_2737, alpha-L-fucosidase iso2, Pap-Alf, mfuc6, FpFucA, alpha-L-fucosidase isoenzyme 1, Afc2, Alf1_Wf, BgFUC, mfuc5, mfuc4, mfuc2, mfuc7, mfuc1, mfuc3, Afc3, Eo0918, Eo3066, Eo3812, FucFA
BRENDA pathways: degradation of hexoses
MetaCyc pathways: xyloglucan degradation II (exoglucanase)

Protein in Homo sapiens: studied in [Piesecki 1992, Chuang 1991, Laury-Kleintop 1985, Hopfer 1985, DiCioccio 1982, Chien 1980, Ahadeff 1980, Kress 1980, Turner 1979, Di Matteo 1976, Alhadeff 1975, Avila 1974, Alhadeff 1974, Khunsook 2003, Cordero 2001, Merino-Trigo 2002, Khunsook 2002, Blaser 2000, Wang 2004, Li 2006, Gu 2006, Venditti 2007, Venditti 2008, Ali 2008, Matsumoto 2009]; FUCA1 (P04066) [Ho 2006, Liu 2009a, Cheng 2015, Han 2018]; FUCA1 (P04066) (tissue alpha-L-fucosidase precursor) [Osanjo 2007]; FUCA1 (P04066), FUCA2 (Q9BTY2) (FUCA1 (P04066): precursor; comparative and phylogenetic analysis of alpha-L-fucosidase genes; FUCA2 (Q9BTY2): precursor; comparative and phylogenetic analysis of alpha-L-fucosidase genes) [Intra 2007]; isoform FucA2 [Liu 2009b]; FUCA2 (Q9BTY2) [Zhang 2015]
Natural substrates and products in Homo sapiens: Fuc-alpha-(1-2)-Gal-beta-(1-4)-Glc + H2O -> alpha-L-fucose + lactose (2'-fucosyllactose) [Piesecki 1992, DiCioccio 1982, Chien 1980, Alhadeff 1975]; GalNAc-alpha-(1-3)-Gal-[Fuc-alpha-(1-2)] + H2O -> alpha-L-fucose + GalNAc-alpha-(1-3)-Gal (low activity) [Piesecki 1992]; lacto-N-fucopentaose II + H2O -> alpha-L-fucose + Gal-beta-(1-3)-GlcNAc-beta-(1-3)-Gal-beta-(1-4)-Glc (low activity) [Piesecki 1992]; Fuc-alpha-(1-2)-Gal + H2O -> alpha-L-fucose + D-galactose [DiCioccio 1982]; Fuc-alpha-(1-2)-Glc + H2O -> alpha-L-fucose + D-glucose [DiCioccio 1982]; Fuc-alpha-(1-2)-Xyl + H2O -> alpha-L-fucose + D-xylose [DiCioccio 1982]; Fuc-alpha-(1-3)-Gal + H2O -> alpha-L-fucose + D-galactose [DiCioccio 1982]; Fuc-alpha-(1-3)-Glc + H2O -> alpha-L-fucose + D-glucose [DiCioccio 1982]; Fuc-alpha-(1-3)-GlcNAc + H2O -> alpha-L-fucose + N-acetyl-D-glucosamine [DiCioccio 1982]; Fuc-alpha-(1-4)-GlcNAc + H2O -> alpha-L-fucose + N-acetyl-D-glucosamine [DiCioccio 1982]; Fuc-alpha-(1-6)-Gal + H2O -> alpha-L-fucose + D-galactose [DiCioccio 1982]; Fuc-alpha-(1-6)-GlcNAc + H2O -> alpha-L-fucose + N-acetyl-D-glucosamine [DiCioccio 1982, Chien 1980]; Fuc-alpha-(1-6)-GlcNAc-beta-Asn + H2O -> alpha-L-fucose + N-acetyl-D-glucosaminyl-Asn [DiCioccio 1982]; Fuc-alpha-(1-2)-Gal-beta-(1-3)-GlcNAc-beta-(1-3)-Gal-beta-(1-4)-Glc + H2O -> alpha-L-fucose + Gal-beta-(1-3)-GlcNAc-beta-(1-3)-Gal-beta-(1-4)-Glc (lacto-N-fucopentaose I) [Chien 1980, Alhadeff 1975]; lacto-N-fucopentaose II + H2O -> alpha-L-fucose + Gal-beta-(1-3)-GlcNAc-beta-(1-3)-Gal-beta-(1-4)-Glc (preferentially hydrolysed by alpha-fucosidase II) [Chien 1980]; Fuc-alpha-(1-2)-Gal-beta-(1-3)-GlcNAc-beta-(1-3)-Gal-beta-(1-4)-Glc + H2O -> alpha-L-fucose + Gal-beta-(1-3)-GlcNAc-beta-(1-3)-Gal-beta-(1-4)-Glc (low activity) [Alhadeff 1975]; 4-nitrophenyl-alpha-L-fucopyranoside + H2O -> 4-nitrophenol + L-fucose [Matsumoto 2009]
Substrates and products in Homo sapiens: 4-nitrophenyl-alpha-L-fucopyranoside + H2O -> 4-nitrophenol + alpha-L-fucose [Piesecki 1992, DiCioccio 1982, Di Matteo 1976, Alhadeff 1975, Avila 1974, Alhadeff 1974]; 4-methylumbelliferyl-alpha-L-fucopyranoside + H2O -> 4-methylumbelliferone + alpha-L-fucose [Chuang 1991, Laury-Kleintop 1985, Hopfer 1985, Chien 1980, Ahadeff 1980, Kress 1980, Di Matteo 1976, Alhadeff 1975, Venditti 2007]; Fuc-alpha-(1-2)-Fuc-beta-4-nitrophenol + H2O -> alpha-L-fucose + Fuc-beta-4-nitrophenol [DiCioccio 1982]; Fuc-alpha-(1-2)-Gal-beta-(1-3)-GalNAc-alpha-phenol + H2O -> alpha-L-fucose + Gal-beta-(1-3)-N-acetyl-galactosaminyl-phenol [DiCioccio 1982]; Fuc-alpha-(1-2)-Gal-beta-4-nitrophenol + H2O -> alpha-L-fucose + beta-galactosyl-4-nitrophenol [DiCioccio 1982]; Fuc-alpha-(1-2)-[Gal-alpha-(1-3)]-Gal-beta-phenol + H2O -> alpha-L-fucose + Gal-alpha-(1-3)-Gal-beta-phenol [DiCioccio 1982]; Fuc-alpha-(1-3)-GlcNAc-beta-O(CH2)6NHCOCF3 + H2O -> alpha-L-fucose + GlcNAc-beta-O(CH2)6NHCOCF3 [DiCioccio 1982]; Fuc-alpha-(1-3)-GlcNAc-beta-phenol + H2O -> alpha-L-fucose + N-acetyl-glucosaminyl-beta-phenol [DiCioccio 1982]; Fuc-alpha-(1-3)-GlcNAc-phenol + H2O -> alpha-L-fucose + N-acetyl-glucosaminyl-beta-phenol [DiCioccio 1982]; Fuc-alpha-(1-4)-GlcNAc-beta-phenol + H2O -> alpha-L-fucose + beta-N-acetyl-glucosaminyl-phenol [DiCioccio 1982]; Fuc-alpha-(1-4)-[Gal-beta-(1-3)]-GlcNAc-beta-phenol + H2O -> alpha-L-fucose + Gal-beta-(1-3)-GlcNAc-beta-phenol [DiCioccio 1982]; Fuc-alpha-(1-6)-GlcNAc-4-nitrophenol + H2O -> alpha-L-fucose + GlcNAc-4-nitrophenol [DiCioccio 1982]; Fuc-alpha-(1-6)-[Gal-beta-(1-3)]-GlcNAc-beta-OCH3 + H2O -> alpha-L-fucose + Gal-beta-(1-3)-GlcNAc-beta-OCH3 [DiCioccio 1982]; 4-methylumbelliferyl-alpha-L-fucopyranoside + H2O -> 4-methylumbelliferone + alpha-L-fucose (responsible for the intralysosomal hydrolysis of fucose-containing glypeptide and glycolipids) [Turner 1979]; 4-methylumbelliferyl alpha-L-fucopyranoside + H2O -> 4-methylumbelliferone + alpha-L-fucose [Khunsook 2003, Merino-Trigo 2002, Ho 2006]; 4-methylumbelliferyl alpha-L-fucopyranoside -> 4-methylumbelliferone + alpha-L-fucose [Khunsook 2002]; p-nitrophenyl alpha-L-fucoside + H2O -> p-nitrophenol + alpha-L-fucose [Blaser 2000]; p-nitrophenyl-alpha-L-fucopyranoside + H2O -> p-nitrophenol + alpha-L-fucose [Ho 2006]; 2-chloro-4-nitrophenyl alpha-L-fucopyranoside + H2O -> 2-chloro-4-nitrophenol + L-fucose (pH 6.8, 37°C) [Liu 2009a]; 2-fluoro-4-nitrophenyl alpha-L-fucopyranoside + H2O -> 2-fluoro-4-nitrophenol + L-fucose (pH 6.8, 37°C) [Liu 2009a]
Substrates and products in Homo sapiens: 2-methyl-4-nitrophenyl alpha-L-fucopyranoside + H2O -> 2-methyl-4-nitrophenol + L-fucose (pH 6.8, 37°C) [Liu 2009a]; 4-nitrophenyl alpha-L-fucopyranoside + H2O -> 4-nitrophenol + L-fucose (sodium acetate buffer 50 mM, pH 5.0, 37°C) [Liu 2009a]; m-nitrophenyl alpha-L-fucopyranoside + H2O -> m-nitrophenol + L-fucose (pH 6.8, 37°C) [Liu 2009a]; p-cyanophenyl alpha-L-fucopyranoside + H2O -> p-cyanophenol + L-fucose (pH 6.8, 37°C) [Liu 2009a]; phenyl alpha-L-fucopyranoside + H2O -> phenol + L-fucose (pH 6.8, 37°C) [Liu 2009a]; 4-nitrophenyl-alpha-L-fucopyranoside -> ? (assay at pH 4.5, 37°C for 3 h, reaction stopped by addition of borate buffer) [Matsumoto 2009]; 4-nitrophenyl-alpha-L-fucopyranoside + H2O -> 4-nitrophenol + L-fucose (substrate incubated with plasma sample of breast cancer patients treated with anti-cancer monoclonal antibody trastuzumbal) [Matsumoto 2009]
Metals and ions in Homo sapiens: Mn2+ (22% stimulation at 5 mM) [Alhadeff 1975]; Fe2+ (12% activation at 2 mM) [Avila 1974]
Activators (+) in Homo sapiens: bovine serum albumin (increases acitivity up to 100%) [Di Matteo 1976]; dithiothreitol (13% activation at 0.2 mM) [Alhadeff 1975]; KCl (17% activation at 300 mM) [Avila 1974]; cell-bound enzyme activity increases sharply following permeabilization of intact sperm [Venditti 2007]; Sodium azide (1M, enhanced enzyme activity, only in mutants) [Liu 2009a]; chemokine CCL1 (1.8-fold increase of ALP-expression after 24-h stimulation) [Ali 2008]; chemokine CCL5 (2.2-fold increase of ALP-expression after 24-h stimulation) [Ali 2008]
Inhibitors (-) in Homo sapiens: Ag+ (complete inactivation at 0.1 mM, complete reversal by addition of 1.1 mM DTT) [Alhadeff 1975]; Hg2+ (complete inactivation at 0.1 mM, complete reversal by addition of 1.1 mM DTT) [Alhadeff 1975]; 4-chloromercuribenzoate (92% inhibition at 0.1 mM) [Avila 1974]; Ag+ (59% inhibition at 3 mM) [Avila 1974]; Cu2+ (88% inhibition at 2 mM) [Avila 1974]; D-glucose (21% inhibition at 6 mM) [Avila 1974]; deoxycholate (36% inhibition at 0.012%, w/v) [Avila 1974]; Fe3+ (40% inhibition at 2 mM) [Avila 1974]; formaldehyde (57% inhibition at 160 mM) [Avila 1974]; Hg2+ (92% inhibition at 0.1 mM) [Avila 1974]; L-cysteine (20% inhibition at 30 mM) [Avila 1974]; Mn2+ (26% inhibition at 2 mM) [Avila 1974]; Sn2+ (24% inhibition at 2 mM) [Avila 1974]; (1R,2R,3R,4R,5R)-4-amino-5-methylcyclopentane-1,2,3-triol [Blaser 2000]; (1R,2R,3R,4S,5R)-4-amino-5-methylcyclopentane-1,2,3-triol [Blaser 2000]; (R)-2-aminobutanol [Blaser 2000]; (S)-2-aminobutanol [Blaser 2000]; alpha-L-fuco-N-benzyl aminocyclopentitol [Blaser 2000]; (2R,3R,4R,5R,6S)-2-(aminomethyl)-6-methylpiperidine-3,4,5-triol [Ho 2006]; (2S,3R,4R,5R)-5-(3-aminopropoxy)-2-methylpiperidine-3,4-diol [Ho 2006]; (2S,3R,4R,5R,6S)-2-(hydroxymethyl)-6-methylpiperidine-3,4,5-triol [Ho 2006]; (2S,3R,4S,5R)-1-(3-aminopropyl)-2-methylpiperidine-3,4,5-triol [Ho 2006]; (2S,3R,4S,5R)-2-benzylpiperidine-3,4,5-triol [Ho 2006]; (2S,3R,4S,5R)-2-isopropylpiperidine-3,4,5-triol [Ho 2006]; 2-cyclopentyl-2-phenyl-N-(((2R,3R,4R,5R,6S)-3,4,5-trihydroxy-6-methylpiperidin-2-yl)methyl)acetamide [Ho 2006]; 2-phenyl-N-(((2R,3R,4R,5R,6S)-3,4,5-trihydroxy-6-methylpiperidin-2-yl)methyl)quinoline-4-carboxamide [Ho 2006]; 3-(1H-indol-3-yl)-N-(((2R,3R,4R,5R,6S)-3,4,5-trihydroxy-6-methylpiperidin-2-yl)methyl)propanamide [Ho 2006]; 5-fluoro-N-(((2R,3R,4R,5R,6S)-3,4,5-trihydroxy-6-methylpiperidin-2-yl)methyl)-1H-indole-2-carboxamide [Ho 2006]; fuconojirimycin (majority of C1-substituted fuconojirimycins act as reversible inhibitors of the human fucosidase) [Ho 2006]; 1,5-dideoxy-1,5-([(2R,3R)-2,4-dihydroxy-3-(sulfooxy)butyl]-episulfoniumylidene)-L-fucitol inner salt [Gu 2006]; 1,5-dideoxy-1,5-([(2R,3S,4R,5R)-2,4,5,6-tetrahydroxy-3-(sulfooxy)hexyl]-episulfoniumylidene)-L-fucitol inner salt [Gu 2006]; 1,5-dideoxy-1,5-([(2S,3S)-2,4-dihydroxy-3-(sulfooxy)butyl]-episulfoniumylidene)-L-fucitol inner salt [Gu 2006]; 1,5-dideoxy-1,5-[5-methoxycarbonyl-1-pentyl-episulfoniumylidene]-L-fucitol tetrafluoroborate salt [Gu 2006]; 1,5-dideoxy-1,5-[methyl-episulfoniumylidene]-L-fucitol tetrafluoroborate salt [Gu 2006]
Inhibitors (-) in Homo sapiens: deoxyfuconojirimycin (inhibits by 94-100% at 1 mM) [Venditti 2007]; deoxyfuconojirimycin [Cheng 2015]
Ki in Homo sapiens: 0.3 mM for alpha-L-fuco-N-benzyl aminocyclopentitol (pH 6.8, 25°C) [Blaser 2000]; 14 mM for (1R,2R,3R,4R,5R)-4-amino-5-methylcyclopentane-1,2,3-triol (pH 6.8, 25°C) [Blaser 2000]; 18 mM for alpha-L-fuco-N-benzyl aminocyclopentitol (pH 6.8, 25°C) [Blaser 2000]; 22 mM for (1R,2R,3R,4S,5R)-4-amino-5-methylcyclopentane-1,2,3-triol (pH 6.8, 25°C) [Blaser 2000]; 100 mM for (S)-2-aminobutanol (pH 6.8, 25°C) [Blaser 2000]; 200 mM for (R)-2-aminobutanol (pH 6.8, 25°C) [Blaser 2000]; 0.0000056 mM for 3-(1H-indol-3-yl)-N-(((2R,3R,4R,5R,6S)-3,4,5-trihydroxy-6-methylpiperidin-2-yl)methyl)propanamide [Ho 2006]; 0.0000097 mM for 5-fluoro-N-(((2R,3R,4R,5R,6S)-3,4,5-trihydroxy-6-methylpiperidin-2-yl)methyl)-1H-indole-2-carboxamide [Ho 2006]; 0.0000117 mM for 2-phenyl-N-(((2R,3R,4R,5R,6S)-3,4,5-trihydroxy-6-methylpiperidin-2-yl)methyl)quinoline-4-carboxamide [Ho 2006]; 0.0000152 mM for (2R,3R,4R,5R,6S)-2-(aminomethyl)-6-methylpiperidine-3,4,5-triol [Ho 2006]; 0.000018 mM for 2-cyclopentyl-2-phenyl-N-(((2R,3R,4R,5R,6S)-3,4,5-trihydroxy-6-methylpiperidin-2-yl)methyl)acetamide [Ho 2006]
IC50 in Homo sapiens: 0.000052 mM for (2S,3R,4R,5R,6S)-2-(hydroxymethyl)-6-methylpiperidine-3,4,5-triol [Ho 2006]; 0.000064 mM for (2R,3R,4R,5R,6S)-2-(aminomethyl)-6-methylpiperidine-3,4,5-triol [Ho 2006]; 0.00007 mM for (2S,3R,4S,5R)-1-(3-aminopropyl)-2-methylpiperidine-3,4,5-triol [Ho 2006]; 0.000267 mM for (2S,3R,4R,5R)-5-(3-aminopropoxy)-2-methylpiperidine-3,4-diol [Ho 2006]; 0.006 mM for (2S,3R,4S,5R)-2-isopropylpiperidine-3,4,5-triol [Ho 2006]; 0.007 mM for (2S,3R,4S,5R)-2-benzylpiperidine-3,4,5-triol [Ho 2006]
KM in Homo sapiens: 0.26 mM for 4-nitrophenyl-alpha-L-fucopyranoside [Piesecki 1992]; 0.05-0.06 mM for 4-methylumbelliferyl-alpha-L-fucopyranoside [Laury-Kleintop 1985, Kress 1980]; 0.07-0.08 mM for 4-methylumbelliferyl-alpha-L-fucopyranoside [Hopfer 1985]; 0.18 mM for 4-nitrophenyl-alpha-L-fucopyranoside [DiCioccio 1982]; 0.52 mM for Fuc-alpha-(1-2)-Gal-beta-4-nitrophenol [DiCioccio 1982]; 1.56 mM for Fuc-alpha-(1-2)-Gal-beta-(1-4)-Glc [DiCioccio 1982]; 1.63 mM for Fuc-alpha-(1-3)-GlcNAc-phenol [DiCioccio 1982]; 2.01 mM for Fuc-alpha-(1-4)-GlcNAc-beta-phenol [DiCioccio 1982]; 2.9 mM for Fuc-alpha-(1-2)-Gal [DiCioccio 1982]; 0.083 mM for 4-methylumbelliferyl-alpha-L-fucopyranoside [Chien 1980]; 0.125 mM for 4-methylumbelliferyl-alpha-L-fucopyranoside (alpha-fucosidase I) [Chien 1980]; 0.14 mM for 4-methylumbelliferyl-alpha-L-fucopyranoside (4-5fold increase in fucosidosis patients) [Ahadeff 1980]; 0.3 mM for 4-methylumbelliferyl-alpha-L-fucopyranoside [Di Matteo 1976]; 0.38 mM for 4-nitrophenyl-alpha-L-fucopyranoside [Di Matteo 1976]; 0.22 mM for 4-methylumbelliferyl-alpha-L-fucopyranoside [Alhadeff 1975]; 0.43 mM for 4-nitrophenyl-alpha-L-fucopyranoside [Alhadeff 1975]; 0.168 mM for 4-nitrophenyl-alpha-L-fucopyranoside [Avila 1974]; 0.08 mM for 4-methylumbelliferyl alpha-L-fucopyranoside (pH 7.0, 37°C) [Khunsook 2003]; 0.06 mM for 4-methylumbelliferyl alpha-L-fucopyranoside (pH 5.0, 37°C, undifferentiated HT-29 cells) [Merino-Trigo 2002]; 0.07 mM for 4-methylumbelliferyl alpha-L-fucopyranoside (pH 5.0, 37°C, differentiated HT-29 cells) [Merino-Trigo 2002]; 0.06 mM for 4-methylumbelliferyl alpha-L-fucopyranoside (pH 7.0, 37°C) [Khunsook 2002]; 0.25 mM for p-nitrophenyl alpha-L-fucoside (pH 6.8, 25°C) [Blaser 2000]; 0.063 mM for 2-chloro-4-nitrophenyl alpha-L-fucopyranoside (mutant E289G) [Liu 2009a]; 0.11 mM for p-nitrophenyl alpha-L-fucopyranoside (mutant E289Q, 50 mM sodium phosphate buffer, pH 6.8, 37°C, loss of catalytic activity) [Liu 2009a]; 0.12 mM for p-nitrophenyl alpha-L-fucopyranoside (mutant E289G, 50 mM sodium phosphate buffer, pH 6.8, 37°C, loss of catalytic activity) [Liu 2009a]; 0.27 mM for p-nitrophenyl alpha-L-fucopyranoside (mutant D258G, 50 mM sodium phosphate buffer, pH 6.8, 37°C) [Liu 2009a]; 0.28 mM for p-nitrophenyl alpha-L-fucopyranoside (50 mM sodium phosphate buffer, pH 6.8, 37°C) [Liu 2009a]; 0.28 mM for p-nitrophenyl alpha-L-fucopyranoside (mutant D158G, 50 mM sodium phosphate buffer, pH 6.8, 37°C) [Liu 2009a]; 0.28 mM for p-nitrophenyl alpha-L-fucopyranoside (mutant D276G, 50 mM sodium phosphate buffer, pH 6.8, 37°C) [Liu 2009a]
KM in Homo sapiens: 0.28 mM for p-nitrophenyl alpha-L-fucopyranoside (mutant E135G, 50 mM sodium phosphate buffer, pH 6.8, 37°C) [Liu 2009a]; 0.28 mM for p-nitrophenyl alpha-L-fucopyranoside (mutant E275G, 50 mM sodium phosphate buffer, pH 6.8, 37°C) [Liu 2009a]; 0.28 mM for p-nitrophenyl alpha-L-fucopyranoside (mutant E70G, 50 mM sodium phosphate buffer, pH 6.8, 37°C) [Liu 2009a]; 0.3 mM for p-nitrophenyl alpha-L-fucopyranoside (mutant E79G, 50 mM sodium phosphate buffer, pH 6.8, 37°C) [Liu 2009a]; 1.04 mM for p-nitrophenyl alpha-L-fucopyranoside (mutant D225G, 50 mM sodium phosphate buffer, pH 6.8, 37°C, loss of catalytic activity) [Liu 2009a]; 1.06 mM for p-nitrophenyl alpha-L-fucopyranoside (mutant D225N, 50 mM sodium phosphate buffer, pH 6.8, 37°C) [Liu 2009a]
kcat in Homo sapiens: 0.003 s-1 for p-nitrophenyl alpha-L-fucopyranoside (mutant D225G, 50 mM sodium phosphate buffer, pH 6.8, 37°C) [Liu 2009a]; 0.003 s-1 for p-nitrophenyl alpha-L-fucopyranoside (mutant D225N, 50 mM sodium phosphate buffer, pH 6.8, 37°C) [Liu 2009a]; 0.039 s-1 for p-nitrophenyl alpha-L-fucopyranoside (mutant E289Q, 50 mM sodium phosphate buffer, pH 6.8, 37°C) [Liu 2009a]; 0.048 s-1 for p-nitrophenyl alpha-L-fucopyranoside (mutant E289G, 50 mM sodium phosphate buffer, pH 6.8, 37°C) [Liu 2009a]; 12.5 s-1 for p-nitrophenyl alpha-L-fucopyranoside (mutant D258G, 50 mM sodium phosphate buffer, pH 6.8, 37°C) [Liu 2009a]; 16 s-1 for p-nitrophenyl alpha-L-fucopyranoside (mutant E135G, 50 mM sodium phosphate buffer, pH 6.8, 37°C) [Liu 2009a]; 16.3 s-1 for p-nitrophenyl alpha-L-fucopyranoside (mutant E79G, 50 mM sodium phosphate buffer, pH 6.8, 37°C) [Liu 2009a]; 16.7 s-1 for p-nitrophenyl alpha-L-fucopyranoside (mutant D276G, 50 mM sodium phosphate buffer, pH 6.8, 37°C) [Liu 2009a]; 16.9 s-1 for p-nitrophenyl alpha-L-fucopyranoside (mutant D158G, 50 mM sodium phosphate buffer, pH 6.8, 37°C) [Liu 2009a]; 16.9 s-1 for p-nitrophenyl alpha-L-fucopyranoside (mutant E275G, 50 mM sodium phosphate buffer, pH 6.8, 37°C) [Liu 2009a]; 16.9 s-1 for p-nitrophenyl alpha-L-fucopyranoside (mutant E70G, 50 mM sodium phosphate buffer, pH 6.8, 37°C) [Liu 2009a]; 17.1 s-1 for p-nitrophenyl alpha-L-fucopyranoside (50 mM sodium phosphate buffer, pH 6.8, 37°C) [Liu 2009a]
Specific activity in Homo sapiens: 10.66 µmol/min/mg [DiCioccio 1982]; 39.7 µmol/min/mg [Kress 1980]; 4.76 µmol/min/mg [Turner 1979]; 1.8 µmol/min/mg (alpha-L-fucosidase B) [Di Matteo 1976]; 3.81 µmol/min/mg (alpha-L-fucosidase A) [Di Matteo 1976]; 24.2 µmol/min/mg [Alhadeff 1975]; 1.93 µmol/min/mg [Alhadeff 1974]; 35 µmol/min/mg [Khunsook 2003]; 0.0012 µmol/min/mg (HT-29 cells, plasma membrane) [Cordero 2001]; 0.0043 µmol/min/mg (HT-29 cells, crude extract) [Cordero 2001]; 0.0057 µmol/min/mg (colonic mucosa, crude extract) [Cordero 2001]; 0.0068 µmol/min/mg (colonic mucosa, plasma membrane) [Cordero 2001]; variation of activity during differentiation [Merino-Trigo 2002]; 0.003 µmol/min/mg (non-differentiated HT-29 cells) [Merino-Trigo 2002]; 0.009 µmol/min/mg (differentiated HT-29 cells) [Merino-Trigo 2002]; 83 µmol/min/mg [Khunsook 2002]; 0.08 U/ml, incubation at 37°C for 1 h, decreased migratory process of immune cells and less lectin-binding [Ali 2008]; 0.08 U/ml, incubation for 8 h [Ali 2008]; 0.5 U/ml - 0.4 U/ml, incubation for 1-24 h [Ali 2008]; 5.5 micromol/min/l, progressive disease group [Matsumoto 2009]; 5.9 micromol/min/l, nonresponders to trastuzumab [Matsumoto 2009]; 6.1 micromol/min/l, spectrophotometer citrate buffer pH 4.5, 3 h incubation at 37°C, optical density at 405 nm, average over all patient [Matsumoto 2009]; 6.3 micromol/min/l, non-progressive disease group [Matsumoto 2009]; 7.2 micromol/min/l, responders to trastuzumab [Matsumoto 2009]; average activity 6.1 U/l [Matsumoto 2009]
Expression in Homo sapiens: up-regulated (there is a greater than 139fold increase in enzyme mRNA expression in breast tumor samples compared with normal breast tissue) [Cheng 2015]
Localisation in Homo sapiens: lysosome [Piesecki 1992, Avila 1974, Cheng 2015]; cytosol [Hopfer 1985]; membrane [Hopfer 1985]; plasma membrane (10-20% of the total cellular enzyme) [Cordero 2001]; cytoplasm [Li 2006]; cytoplasmic membrane (of liver cancer cell, not detected in adjacent tissue) [Li 2006]; membrane (fucosidase is broadly distributed over the membrane systems of human sperm, but is relatively enriched within the equatorial segment) [Venditti 2007]; membrane (is present to some degree in most of the sperm membranes, with a portion detectable on the outer surface of intact sperm. Larger quantities are present within cells, and particularly within the acrosomal compartment, and in the equatorial segment of the human sperm cell) [Venditti 2007]; extracellular [Ali 2008]; membrane (bound in membrane of monocytes) [Ali 2008]; extracellular (gastric cancer cells infected with Helicobacter pylori secrete isoform Fuc2A) [Liu 2009b]
Source tissue in Homo sapiens: liver [Piesecki 1992, Laury-Kleintop 1985, Chien 1980, Alhadeff 1975, Khunsook 2002]; placenta [Chuang 1991, Laury-Kleintop 1985, Turner 1979, Di Matteo 1976, Alhadeff 1974, Blaser 2000]; brain [Hopfer 1985, Chien 1980, Di Matteo 1976]; serum [DiCioccio 1982, Di Matteo 1976]; kidney [Chien 1980, Di Matteo 1976]; spleen [Chien 1980]; urine [Chien 1980]; liver (characterization of alpha-fucosidase from fucosidosis patients) [Ahadeff 1980]; liver (normal and I-cell disease samples) [Kress 1980]; urine (samples from pseudo-Hurler polydystrophy) [Kress 1980]; heart [Di Matteo 1976]; leukocyte [Avila 1974]; sperm (plasma membrane associated) [Khunsook 2003]; B-lymphoblast [Cordero 2001]; Caco-2 cell [Cordero 2001]; Colo-205 cell [Cordero 2001]; colonic mucosa [Cordero 2001]; DAUDI cell [Cordero 2001]; HL-60 cell [Cordero 2001]; HT-29 cell [Cordero 2001]; JURKAT cell [Cordero 2001]; K-562 cell [Cordero 2001]; lymphocyte [Cordero 2001]; MG-63 cell [Cordero 2001]; peripheral blood [Cordero 2001]; polymorphonuclear leucocyte [Cordero 2001]; U-937 cell [Cordero 2001]; HT-29 cell (cell colorectal cancer cells) [Merino-Trigo 2002]; seminal plasma [Khunsook 2002, Venditti 2008]; blood serum (the mean value of serum AFU activity in patients with hepatocellular carcinoma is significantly higher than in patients with cirrhosis, chronic hepatitis, other malignant neoplasms, other diseases and control subjects) [Wang 2004]; hepatoma cell (not detected in adjacent tissue) [Li 2006]; sperm [Venditti 2007]; sperm (fucosidase is broadly distributed over the membrane systems of human sperm, but is relatively enriched within the equatorial segment. Cell-bound enzyme activity increases sharply following permeabilization of intact sperm, representing cryptic fucosidase that is relatively stable and corresponds with strong fluorescence in the equatorial segment and other sperm membranes. Fucosidase has a role in the intimate species signature interactions between sperm and oocyte) [Venditti 2007]; semen [Venditti 2008]; spermatocyte [Venditti 2008]; THP-1 cell [Ali 2008]; blood plasma [Matsumoto 2009]; blood serum [Matsumoto 2009, Zhang 2015]; breast cancer cell [Matsumoto 2009]; carcinoma cell (gastric cancer cell. Cells infected with Helicobacter pylori secrete isoform Fuc2A) [Liu 2009b]; AU-565 cell [Cheng 2015]; breast [Cheng 2015]; breast tumor cell [Cheng 2015]; BT-474 cell [Cheng 2015]; BT-483 cell [Cheng 2015]; MCF-7 cell [Cheng 2015]; MDA-MB-231 cell [Cheng 2015]
Source tissue in Homo sapiens: MDA-MB-453 cell [Cheng 2015]; blood [Han 2018]
Post-translational modification in Homo sapiens: glycoprotein [Piesecki 1992, Chuang 1991, Laury-Kleintop 1985, Di Matteo 1976, Alhadeff 1974]; glycoprotein (alpha-fucosidase I: sialoglycoprotein, mannose-rich: alpha-fucosidase II) [Chien 1980]; glycoprotein (altered carbohydrate composition from enzymes of liver I-cell disease or pseudo-Hurler polydystrophy urine samples) [Kress 1980]; glycoprotein (contains 0.9% galactose, 1.9% mannose, 1.9% N-acetylglucosamine, 1.9% N-acetylneuraminic acid, w/w) [Turner 1979]; glycoprotein (1% carbohydrate content per molecule) [Alhadeff 1975]; treatment of enzyme with neuraminidase does not change its isoform profile [Khunsook 2003]; sialoglycoprotein (the enzyme occurs in different isoforms depending on the number of terminal sialic acid residues present on the glycoprotein molecules) [Khunsook 2002]
Subunits in Homo sapiens: tetramer [Chuang 1991]; oligomer (contains subunits of 63 kDa, SDS-PAGE) [DiCioccio 1982]; dimer (alpha-fucosidase I, 2 * 50000, SDS-PAGE, can aggregate to tetra- and hexamers) [Chien 1980]; monomer (alpha-fucosidase II, 1 * 50000, SDS-PAGE, less-biologically active form, can aggregate to tetra- and hexamers) [Chien 1980]; tetramer (4 * 50000, gel filtration) [Di Matteo 1976]; oligomer (subunits of 50.1 kDa each, SDS-PAGE) [Alhadeff 1975]; x * 51000, SDS-PAGE [Khunsook 2003]; x * 47000-49000 Da, SDS-PAGE [Cordero 2001]; comparison of elution profile of enzyme from undifferentiated and differentiated HT-29 cells through gel filtration and SDS-PAGE, presence of a 50000 Da protein in both cultures [Merino-Trigo 2002]; tetramer (4 * 56000-57000, SDS-PAGE) [Khunsook 2002]; x * 55000, SDS-PAGE [Li 2006]
Molecular weight in Homo sapiens: 93800 Da (membrane-bound form) [Hopfer 1985]; 109000-116000 Da (gel filtration, soluble form) [Hopfer 1985]; 270000 Da (gel filtration at pH 7.0) [DiCioccio 1982]; 390000 Da (gel filtration at pH 5.0) [DiCioccio 1982]; 50000 Da (alpha-fucosidase II, gel filtration) [Chien 1980]; 100000 Da (gel filtration, alpha-fucosidase I) [Chien 1980]; 305000 Da (gel filtration at pH 5.0 or 6.0, molecular weight depends on pH-value) [Turner 1979]; 50000 Da (4 * 50000, gel filtration) [Di Matteo 1976]; 200000 Da (gel filtration) [Di Matteo 1976]; 230000 Da (sedimentation equilibrium centrifugation) [Alhadeff 1975]; 51000 Da (x * 51000, SDS-PAGE) [Khunsook 2003]; 86000 Da (major form) [Khunsook 2003]; 230000 Da (minor form) [Khunsook 2003]; 236000 Da (gel filtration) [Khunsook 2002]; 55000 Da (x * 55000, SDS-PAGE) [Li 2006]
pH optimum in Homo sapiens: 5 [Piesecki 1992, DiCioccio 1982]; 5.4 (deglycosylated enzyme) [Piesecki 1992]; 6.3 (second pH-optimum for native and deglycosylated enzymes) [Piesecki 1992]; 5.5 [Chuang 1991, Laury-Kleintop 1985, Hopfer 1985]; 4.3 (one of two pH-optima) [Laury-Kleintop 1985]; 6-6.5 [Laury-Kleintop 1985]; 6.8 (one of two pH-optima) [Laury-Kleintop 1985]; 5 (alpha-fucosidase II) [Chien 1980]; 5.3 (alpha-fucosidase I) [Chien 1980]; 3.9-4 (major pH-optimum) [Kress 1980]; 6.9 (second minor pH-optimum) [Kress 1980]; 5.5 (for 4-nitrophenyl-alpha-L-fucopyranoside) [Di Matteo 1976]; 6 (for 4-methylumbelliferyl-alpha-L-fucopyranoside) [Di Matteo 1976]; 4.6 (one of two pH-optima) [Alhadeff 1975]; 6.5 (second pH-optimum) [Alhadeff 1975]; 5.4-5.6 [Avila 1974]; 6.8-7.3 [Khunsook 2003]; 4-4.5 (a broad acidic optimum at pH 4.0-4.5 and a second neutral optimum at pH 6.4-7.4) [Khunsook 2002]; 6.4-7.4 (a broad acidic optimum at pH 4.0-4.5 and a second neutral optimum at pH 6.4-7.4) [Khunsook 2002]; 4.5 (assay at) [Matsumoto 2009]
pH range in Homo sapiens: 4.8-5.2 (recombinant enzyme) [Liu 2009a]; 6-6.5 (enzyme in active form) [Liu 2009a]
Temperature optimum in Homo sapiens: 45 °C [Avila 1974]; 55 °C [Liu 2009a]; 37 °C (assay at) [Matsumoto 2009]
pI in Homo sapiens: 6 (isoelectric focusing, possible minor isoform) [Khunsook 2003]; 6.5 (isoelectric focusing, isoform I) [Khunsook 2003]; 7.1 (isoelectric focusing, isoform II) [Khunsook 2003]; isoelectric focusing indicates that the purified enzyme consists of multiple isoforms [Khunsook 2002]; 7 [Venditti 2008]
pH stability in Homo sapiens: comparison of pH stability of enzyme from undifferentiated and differentiated HT-29 cells, enzymes from undifferentiated and differentiated HT-29 cells are very stable at neutral and basic pH values [Merino-Trigo 2002]; 2.5-8 (4 h, above and below decrease in enzyme activity) [Liu 2009a]; 7 (55°C, 4 h) [Liu 2009a]; 7 (5% CO2 and high humidity or ambient air, 37°C, 24 h, 20-100% loss of activity, depending on conditions) [Venditti 2008]
Thermal stability in Homo sapiens: 50 °C (native enzyme: 80% residual activity after 2 h, deglycosylated enzyme: 38% residual activity after 2 h) [Piesecki 1992]; 65 °C (completely abolished) [Chuang 1991]; 50 °C [Laury-Kleintop 1985]; 50 °C (30% loss of activity after 3 h) [Hopfer 1985]; 50 °C (alpha-fucosidase I: 50% loss of activity in 40 min, alpha-fucosidase II: 20% loss of activity in 40 min) [Chien 1980]; 50-55 °C (greatly decreased thermostability in fucosidosis patients) [Ahadeff 1980]; 51 °C (rapid inactivation for alpha-L-fucosidase A, form B more heat-stable, stabilizing effect of bovine serum albumin, addition of 0.5 M potassium thiocyanate leads to more heat sensitivity for both forms) [Di Matteo 1976]; 37 °C (gradual loss of activity after 6 min for the purified enzyme, in crude state: stable for 4 h) [Alhadeff 1975]; 4-55 °C (highly stable) [Avila 1974]; 70 °C (60% loss of activity) [Avila 1974]; comparison of heat stability of enzyme from undifferentiated and differentiated HT-29 cells [Merino-Trigo 2002]; 37 °C (100% activity after 6 h) [Khunsook 2002]; 55 °C (pH 7.0, 4 h) [Liu 2009a]; 37 °C (5% CO2 and high humidity or ambient air, pH 7.0, 24 h, 20-100% loss of activity, depending on conditions) [Venditti 2008]; 100 °C (denatured by heating over 100°C for 5 min) [Ali 2008]
Stability in Homo sapiens: In the presence of 0.015% Triton X-100 the frozen enzyme retains 100% activity after 3 months, in absence of 0.015% Triton X-100 the enzyme loses all activity after 2 weeks. In the presence or absence of 0.015% Triton X-100 and 2-4°C retains 100% activity after 2 weeks. [Khunsook 2003]
Storage in Homo sapiens: -20°C, fully active after 29 days, 0-4°C, 10 mM Na2HPO4, pH 5.5, 0.02% NaN3, w/v, 100 mM L-fucose, 163 days [Hopfer 1985, Alhadeff 1975]; -10°C, 3-6% loss of activity after 3 days [Avila 1974]; -20°C, in the presence of 1% fucose and presence or absence of 0.015% Triton X-100, 100% activity after 2 weeks [Khunsook 2003]; 2-4°C, in the presence of 1% fucose and 0.015% Triton X-100, 100% activity after 3 months [Khunsook 2003]; -20°C, pH 5.5 in presence of 1% L-fucose, 100% activity after 6 weeks [Khunsook 2002]; 2-4°C, pH 5.5 in presence of 1% L-fucose, 77% activity after 6 weeks [Khunsook 2002]; 21°C, pH 5.5 in presence of 1% L-fucose, 100% activity after 3 days [Khunsook 2002]; 55°C, LB medium, 4 h [Liu 2009a]; 37°C, 5% CO2, ambient air, pH 7.0, 24 h loss of activity and increase of the pH-value, membrane associated enzyme [Venditti 2008]; 37°C, 5% CO2, high humidity, 24 h, 70% loss of activity, enzyme in semen from storage in liquid nitrogen [Venditti 2008]; 37°C, 5% CO2, high humidity, 24 h, 90% loss of activity, enzyme in seminal plasma [Venditti 2008]; 37°C, 5% CO2, high humidity, 72 h, no activity, enzyme in seminal plasma [Venditti 2008]; 37°C, 5% CO2, high humidity, pH 7.0, 24 h, 20% loss of activity, membrane associated enzyme [Venditti 2008]; 37°C, 5% CO2, high humidity, pH 7.0, 72 h, 30% loss of activity, membrane associated enzyme [Venditti 2008]
Cloning in Homo sapiens: through pET21b expression vector [Ho 2006]; expression in Escherichia coli stream BL21(DE3) [Liu 2009a]

References:
[Piesecki 1992] Piesecki, S.; Alhadeff, J.A. The effect of carbohydrate removal on the properties of human liver alpha-L-fucosidase (1992), Biochim. Biophys. Acta, 1119, 194-200.
[Chuang 1991] Chuang, N.N.; Yeh, C.C.; Lin, K.S. The basic isoelectric form of alpha-L-fucosidase from the hepatopancreas of the shrimp Penaeus monodon (crustacea: decapoda) (1991), Comp. Biochem. Physiol. B, 99, 395-398.
[Laury-Kleintop 1985] Laury-Kleintop, L.D.; Damjanov, I.; Alhadeff, J.A. Characterization of mouse liver alpha-L-fucosidase. Demonstration of unusual basic isoelectric forms of the enzyme that appear to be developmentally regulated (1985), Biochem. J., 230, 75-82.
[Hopfer 1985] Hopfer, R.L.; Alhadeff, J.A. Solubilization and characterization of pellet-associated human brain alpha-L-fucosidase activity (1985), Biochem. J., 229, 679-685.
[DiCioccio 1982] DiCioccio, R.A.; Barlow, J.J.; Matta, K.L. Substrate specificity and other properties of alpha-L-fucosidase from human serum (1982), J. Biol. Chem., 257, 714-718.
[Chien 1980] Chien, S.F.; Dawson, G. Purification and properties of two forms of human alpha-L-fucosidase (1980), Biochim. Biophys. Acta, 614, 476-488.
[Ahadeff 1980] Ahadeff, J.A; Andrews-Smith, G.L. Purification and characterization of alpha-L-fucosidase from the liver of a fucosidosis patient (1980), Biochem. J., 187, 45-51.
[Kress 1980] Kress, B.C.; Freeze, H.H.; Herd, J.K.; Alhadeff, J.A.; Miller, A.L. Purification and characterization of I-cell disease alpha-L-fucosidase (1980), J. Biol. Chem., 255, 955-961.
[Turner 1979] Turner, B.M. Purification and characterization of alpha-L-fucosidase from human placenta. pH-dependent changes in molecular size (1979), Biochim. Biophys. Acta, 578, 325-336.
[Di Matteo 1976] Di Matteo, G.; Orfeo, M.A.; Romeo, G. Human alpha-fucosidase. Purification and properties (1976), Biochim. Biophys. Acta, 429, 527-537.
[Alhadeff 1975] Alhadeff, J.A.; Miller, A.L.; Wenaas, H.; Vedvick, T.; O'Brien, J.S. Human liver alpha-L-fucosidase. Purification, characterization, and immunochemical studies (1975), J. Biol. Chem., 250, 7106-7113.
[Avila 1974] Avila, J.L.; Convit, J. Studies on human polymorphonuclear leukocyte enzymes. IV. Intracellular distribution and properties of alpha-L-fucosidase (1974), Biochim. Biophys. Acta, 358, 308-318.
[Alhadeff 1974] Alhadeff, J.A.; Miller, A.L.; O'Brien, J.S. Purification of human placental alpha-L-fucosidase by affinity chromatography (1974), Anal. Biochem., 60, 424-430.
[Khunsook 2003] Khunsook, S.; Bean, B.S.; McGowan, S.R.; Alhadeff, J.A. Purification and characterization of plasma membrane-associated human sperm alpha-L-fucosidase (2003), Biol. Reprod., 68, 709-716.
[Cordero 2001] Cordero, O.J.; Merino, A.; De la Cadena, M.P.; Bugia, B.; Nogueira, M.; Vinuela, J.E.; Martinez-Zorzano, V.S.; De Carlos, A.; Rodriguez-Berrocal, F.J. Cell surface human alpha-L-fucosidase (2001), Eur. J. Biochem., 268, 3321-3331.
[Merino-Trigo 2002] Merino-Trigo, A.; Rodriguez-Berrocal, F.J.; de Miguel, E.; Paez de la Cadena, M. Activity and properties of alpha-L-fucosidase are dependent on the state of enterocytic differentiation of HT-29 colon cancer cells (2002), Int. J. Biochem. Cell Biol., 34, 1291-1303.
[Khunsook 2002] Khunsook, S.; Alhadeff, J.A.; Bean, B.S. Purification and characterization of human seminal plasma alpha-L-fucosidase (2002), Mol. Hum. Reprod., 8, 221-227.
[Blaser 2000] Blaser, A.; Reymond, J.L. Stereoselective inhibition of alpha-L-fucosidases by N-benzyl aminocyclopentitols (2000), Org. Lett., 2, 1733-1736.
[Wang 2004] Wang, J.J.; Cao, E.H. Rapid kinetic rate assay of the serum alpha-L-fucosidase in patients with hepatocellular carcinoma by using a novel substrate (2004), Clin. Chim. Acta, 347, 103-109.
[Li 2006] Li, C.; Qian, J.; Lin, J.S. Purification and characterization of alpha-L-fucosidase from human primary hepatocarcinoma tissue (2006), World J. Gastroenterol., 12, 3770-3775.
[Ho 2006] Ho, C.W.; Lin, Y.N.; Chang, C.F.; Li, S.T.; Wu, Y.T.; Wu, C.Y.; Chang, C.F.; Liu, S.W.; Li, Y.K.; Lin, C.H. Discovery of different types of inhibition between the human and thermotoga maritima alpha-fucosidases by fuconojirimycin-based derivatives (2006), Biochemistry, 45, 5695-5702.
[Osanjo 2007] Osanjo, G.; Dion, M.; Drone, J.; Solleux, C.; Tran, V.; Rabiller, C.; Tellier, C. Directed evolution of the alpha-L-fucosidase from Thermotoga maritima into an alpha-L-transfucosidase (2007), Biochemistry, 46, 1022-1033.
[Gu 2006] Gu, G.; Liu, H.; Pinto, B.M. Facile synthesis of sulfonium ion derivatives of 1,5-anhydro-5-thio-L-fucitol as potential alpha-L-fucosidase inhibitors (2006), Carbohydr. Res., 341, 2478-2486.
[Intra 2007] Intra, J.; Perotti, M.E.; Pavesi, G.; Horner, D. Comparative and phylogenetic analysis of alpha-L-fucosidase genes (2007), Gene, 392, 34-46.
[Venditti 2007] Venditti, J.J.; Donigan, K.A.; Bean, B.S. Crypticity and functional distribution of the membrane associated alpha-L-fucosidase of human sperm (2007), Mol. Reprod. Dev., 74, 758-766.
[Liu 2009a] Liu, S.W.; Chen, C.S.; Chang, S.S.; Mong, K.K.; Lin, C.H.; Chang, C.W.; Tang, C.Y.; Li, Y.K. Identification of essential residues of human alpha-L-fucosidase and tests of its mechanism (2009), Biochemistry, 48, 110-120.
[Venditti 2008] Venditti, J.J.; Bean, B.S. Stabilization of membrane-associated alpha-l-fucosidase by the human sperm equatorial segment (2008), Int. J. Androl., 32, 556-562.
[Ali 2008] Ali, S.; Jenkins, Y.; Kirkley, M.; Dagkalis, A.; Manivannan, A.; Crane, I.J.; Kirby, J.A. Leukocyte extravasation: an immunoregulatory role for alpha-L-fucosidase? (2008), J. Immunol., 181, 2407-2413.
[Matsumoto 2009] Matsumoto, K.; Shimizu, C.; Arao, T.; Andoh, M.; Katsumata, N.; Kohno, T.; Yonemori, K.; Koizumi, F.; Yokote, H.; Aogi, K.; Tamura, K.; Nishio, K.; Fujiwara, Y. Identification of predictive biomarkers for response to trastuzumab using plasma FUCA activity and N-glycan identified by MALDI-TOF-MS (2009), J. Proteome Res., 8, 457-462.
[Liu 2009b] Liu, T.W.; Ho, C.W.; Huang, H.H.; Chang, S.M.; Popat, S.D.; Wang, Y.T.; Wu, M.S.; Chen, Y.J.; Lin, C.H. Role for alpha-L-fucosidase in the control of Helicobacter pylori-infected gastric cancer cells (2009), Proc. Natl. Acad. Sci. USA, 106, 14581-14586.
[Cheng 2015] Cheng, T.; Tu, S.; Chen, L.; Chen, M.; Chen, W.; Lin, Y.; Ho, C.; Lin, S.; Wu, C.; Ho, Y. Down-regulation of ?-L-fucosidase 1 expression confers inferior survival for triple-negative breast cancer patients by modulating the glycosylation status of the tumor cell surface. (2015), Oncotarget, 6, 21283-21300.
[Han 2018] Han, X.; Shokri Kojori, H.; Leblanc, R.; Kim, S. Ultrasensitive plasmonic biosensors for real-time parallel detection of alpha-L-fucosidase and cardiac-troponin-I in whole human blood (2018), Anal. Chem., 90, 7795-7799 .
[Zhang 2015] Zhang, S.Y.; Lin, B.D.; Li, B.R. Evaluation of the diagnostic value of alpha-L-fucosidase, alpha-fetoprotein and thymidine kinase 1 with ROC and logistic regression for hepatocellular carcinoma (2015), FEBS open bio, 5, 240-244 .